Automatic matches of the figure's words to Homo sapiens gene names (unchecked): DAP, C5, KLHL27, FES, FAS

Caption: Reconstructed metabolic pathways in the common ancestor of apicomplexans and dinoflagellates at the time of plastid gain (A) and in Hematodinium sp. (B), from transcriptomic data. Cytosolic MVA pathway is not present in any apicomplexan or dinoflagellate, but is present in ciliates and is inferred to be present at the time of plastid gain. Dashed lines indicate apicomplexan hybrid tetrapyrrole pathways; dashed circles indicate enzymes currently unidentified in transcriptomes. Enzyme color represents typical location and origin as follows: green, plastid; yellow, cytosol; red, mitochondrion. Hatched (green/white) DAP pathway indicates uncertain origin of this typically plastid-located pathway in Hematodinium. MVA, mevalonate IPP pathway; DOXP, 1-deoxy-d-xylulose-5-phosphate IPP pathway; C15/20, isoprene chains 15 and 20 carbons long derived from IPP (an external source of IPP/isoprenoids for Hematodinium sp. is predicted); SUF, plastid-type iron-sulfur cluster pathway; DAP, diaminopimelate lysine pathway; C4/C5 pathways for tetrapyrrole (TP) synthesis differ only by the reactions to δ-aminolevulinic acid (ALA) and their location.
Paper: Endosymbiosis undone by stepwise elimination of the plastid in a parasitic dinoflagellate. Sebastian G. Gornik, et al. Proc Natl Acad Sci U S A. 2015 May 5;112(18):5767-5772. PMC4426444, F2
Pathway figure: Reconstructed metabolic pathways in the common ancestor of apicomplexans and dinoflagellates at the time of plastid gain (A) and in Hematodinium sp
